Reaction: kynurenate (MNXM1113) + a reduced two electron carrier (MNXM36) = quinaldate (MNXM4797) + Acceptor (MNXM8975) + H2O (WATER)
Not balanced or not checked.

The same reaction in each source database:
- MetaCyc: quinaldate + an oxidized electron carrier + H2O = kynurenate + a reduced two electron carrier + H+
- ModelSEED: H2O + Quinaldate + Acceptor = H+ + Kynurenate + Donor-H2

Names: quinoline-2-carboxylate:acceptor 4-oxidoreductase (hydroxylating); 1.3.99.18-RXN.c; quinaldate 4-oxidoreductase; quinaldic acid 4-oxidoreductase
EC numbers: 1.3.99.18 (quinaldate 4-oxidoreductase)
Source identifiers: MetaCyc 1.3.99.18-RXN, ModelSEED rxn17234
MetaNetX MNXR114976
